Reaction: [Reduced NADPH---hemoprotein reductase] (MNXM728239) + cis-trans-nepetalactol (MNXM735328) + O2 (MNXM735438) = [Oxidized NADPH---hemoprotein reductase] (MNXM729103) + 7-deoxyloganetic alcohol (MNXM746645) + H2O (WATER)
Not balanced or not checked.
Compounds:
- [Reduced NADPH---hemoprotein reductase] (MNXM728239; keggC:C03024)
- cis-trans-nepetalactol (MNXM735328; chebi:71494), C10H16O2, charge 0, SMILES CC1=COC(O)[C@H]2[C@@H]1CC[C@@H]2C
- O2 (MNXM735438; chebi:15379), O2, charge 0, SMILES O=O
- [Oxidized NADPH---hemoprotein reductase] (MNXM729103; keggC:C03161)
- 7-deoxyloganetic alcohol (MNXM746645; chebi:141988), C10H16O3, charge 0, SMILES C[C@H]1CC[C@@H]2C(CO)=CO[C@@H](O)[C@@H]21
- H2O (WATER; mnx:WATER), H2O, charge 0, SMILES [H]O[H]

The same reaction in each source database:
- KEGG: cis-trans-Nepetalactol + [Reduced NADPH---hemoprotein reductase] + Oxygen <=> 7-Deoxyloganetic alcohol + [Oxidized NADPH---hemoprotein reductase] + H2O

Names: (+)-cis,trans-nepetalactol,[reduced NADPH---hemoprotein reductase]:oxygen oxidoreductase; nepetalactol monooxygenase
EC numbers: 1.14.14.161 (nepetalactol monooxygenase)
Source identifiers: KEGG R12231
MetaNetX MNXR163726
